CCND1: innate immunity interactions
Curated in InnateDB. Organism: Homo sapiens.

STAT3 physically associates with CCND1 promoter (physical association; CCND1 DNA). chromatin immunoprecipitation assay, glioblastoma cell line, PMID 15805299